Relations of Homo sapiens UQCRHL in Comparative Toxicogenomics Database, through Pathway Commons
This database curates links between chemicals and genes. Its gene-to-gene pairs are inferred by rule, often only because both genes are linked to the same chemical, so the cited papers may not show a direct effect.

UQCRHL has its expression controlled by PSME4 [PMID 32368861].
UQCRHL is affected by 5-methyl-4-oxido-2-pyrazin-4-iumcarboxylic acid [PMID 25352640]; Lactic Acid [PMID 30851411]; Licochalcone B [PMID 33647349]; acrylamide [PMID 32763439]; cadmium atom [PMID 35301059]; chloropicrin [PMID 26352163]; cisplatin [PMID 27392435]; ethylparaben [PMID 37690743]; paracetamol [PMID 29067470]; rotenone [PMID 32368861]; sunitinib [PMID 31533062].